# The Ca2+:Cation Antiporter (CaCA) Family (TC 2.A.19)

Transporter Classification Database family. Class 2: Electrochemical Potential-driven Transporters; subclass 2.A: Porters (uniporters, symporters, antiporters). Superfamily: Cation Diffusion Facilitator (CDF) Superfamily. 48 transport systems.

2.A.19.1.1  Ca2+:H+ antiporter (also catalyzes Na+:H+ and K+:H+ antiport in processes that have been shown to be physiologically important under certain conditions) (Ivey et al., 1993; Radchenko et al., 2006)Bacteria ChaA of E. coli
  Substrates: calcium(2+), sodium(1+), potassium(1+), hydron
  Protein: chaA (P31801) - Sodium-potassium/proton antiporter ChaA - Escherichia coli (strain K12) - 11 TMS - Cell inner membrane / Multi-pass membrane protein
  PMIDs: 8496184, 8905232, 9278503, 16738553, 15919996
  Pfam: PF01699

2.A.19.2.1  Ca2+:H+ antiporter Bacteria Ca2+:H+ antiporter of Synechocystis
  Substrates: calcium(2+), hydron
  Protein: slr1336 (P74072) - Ca(2+)/H(+) antiporter - Synechocystis sp. (strain ATCC 27184 / PCC 6803 / Kazusa) - 11 TMS - Cell membrane / Multi-pass membrane protein
  PMIDs: 8905231
  Pfam: PF01699

2.A.19.2.2  Vacuolar [Mn2+ or Ca2+]:H+ antiporter, Hum1 (Mn2+ resistance (Mnr1)) protein. Vcx1 has 11 probable TMSs with the N-terminus inside (Segarra and Thomas, 2008). The 3-d structure has been determined at 2.3 Å resolution for the cytosolic facing, substrate bound form, favoring the alternating access mechanism of transport (Waight et al. 2013).
  Example: Hum1 (Mnr1) of Saccharomyces cerevisiae [Yeast]
  Substrates: calcium(2+), manganese(2+), hydron
  Protein: VCX1 (Q99385) - Vacuolar calcium ion transporter - Saccharomyces cerevisiae (strain ATCC 204508 / S288c) (Baker's yeast) - 11 TMS - Vacuole membrane / Multi-pass membrane protein
  Structures: 4K1C
  PMIDs: 8668190, 8628289, 10219995, 9169867, 14562106, 15665377, 16847258
  Pfam: PF01699

2.A.19.2.3  High affinity vacuolar (tonoplast) Ca2+:H+ antiporter (also exports Cd2+ and Zn2+; Shigaki et al., 2005) It is expressed in leaves (Cheng et al., 2005). It determines sensitivity to abscisic acid and sugars during germination and tolerance to ethylene during early seedling development (Zhao et al., 2008). BrCAX1 is involved in Ca2+ transport and Ca2+ deficiency-induced tip-burn in chinese cabbage (Brassica rapa L. ssp. pekinensis) (Cui et al. 2023).
  Example: Cax1 of Arabidopsis thaliana [Plants]
  Substrates: cadmium(2+), calcium(2+), zinc(2+), hydron
  Protein: CAX1 (Q39253) - Vacuolar cation/proton exchanger 1 - Arabidopsis thaliana (Mouse-ear cress) - 10 TMS - Vacuole membrane / Multi-pass membrane protein
  PMIDs: 11706183, 10617197, 14593172, 8710949, 10559438, 11562366, 12006570, 12480930, 12566577, 14630965, 14960315, 15998121, 15862304, 15994298, 16055687, 16244156
  Pfam: PF01699

2.A.19.2.4  Low affinity Ca2+:H+/heavy metal cation (e.g., Mn2+, Mg2+, Cd2+, Ca2+):H+ antiporter, Cax2. The apple (Malus domestiga) ortholog (CAX2L-2) functions positively in modulation of Ba2+ tolerance (Mei et al. 2023).
  Example: Cax2 of Arabidopsis thaliana [Plants]
  Substrates: cadmium(2+), calcium(2+), magnesium(2+), manganese(2+), hydron
  Protein: CAX2 (Q39254) - Vacuolar cation/proton exchanger 2 - Arabidopsis thaliana (Mouse-ear cress) - 11 TMS - Vacuole membrane / Multi-pass membrane protein
  PMIDs: 10819329, 14593172, 8710949, 11562366, 12496310, 15862304
  Pfam: PF01699

2.A.19.2.5  High affinity vacuolar (tonoplast) Ca2+:H+ antiporter (also exports Cd2+ and Zn2+; Shigaki et al., 2005) highly expressed in roots (Cheng et al., 2005) (exhibits phenotypes characteristic of CAX1, but also determines sensitivities to salt, lithium and low pH (Zhao et al., 2008)Plants Cax3 of Arabidopsis thaliana (Q93Z81)
  Substrates: cadmium(2+), calcium(2+), zinc(2+), hydron
  Protein: CAX3 (Q93Z81) - Vacuolar cation/proton exchanger 3 - Arabidopsis thaliana (Mouse-ear cress) - 11 TMS - Vacuole membrane / Multi-pass membrane protein
  PMIDs: 11080595, 10645728, 11130713, 14593172, 11562366, 16055687
  Pfam: PF01699

2.A.19.2.6  Algae Ca2+: H+ and Na+:H+ exchanger, CAX1 (mediates stress responses to high Ca2+, Na+ and Co2+).
  Example: CAX1 of Chlamydomonas reinhardtii (B6ZCF4) [Algae]
  Substrates: calcium(2+), sodium(1+), hydron
  Protein: B6ZCF4 - Cation exchanger 1 - Chlamydomonas reinhardtii - 11 TMS - Cell membrane / Multi-pass membrane protein
  Pfam: PF01699

2.A.19.2.7  Ca2+/H+ antiporter, YfkE (Fujisawa et al., 2009). YfkE is a homotrimer with a subunit size of 451 aas. The 3-d x-ray strcuture is known to 3.1 Å resolution (Wu et al. 2013). The conformational transition is triggered by the rotation of the kink angles of transmembrane helices 2 and 7 and is mediated by large conformational changes in their adjacent transmembrane helices 1 and 6. The inward facing conformation contrasts with the outward facing conformation demonstrated for NCX_Mj (TC# 2.A.19.5.3). The inward facing conformation has a "hydrophobic seal" that closes the external exit (Wu et al. 2013). Intracellular Ca2+ regulation of this H+/Ca2+ antiporter is mediated by a Ca2+ mini-sensor (Lu et al. 2020). The mini-sensor is formed by six tandem carboxylate residues within the transmembrane (TM)5-6 loop on the intracellular membrane surface. Ca2+ binding to the mini-sensor triggers the transition of the transport mode of YfkE from a high-affinity to a low-affinity state. Ca2+ binding to the mini-sensor causes an adjacent segment, the exchanger inhibitory peptide (XIP), to move toward the Ca2+ translocation pathway to interact with TMS 2a in an inward-open cavity. The specific interaction was demonstrated with a synthetic peptide of the XIP, which inhibits YfkE transport and interrupts conformational changes mediated by the mini-sensor. By comparing the apo and Ca2+-bound CAX structures, we propose the following Ca2+ transport regulatory mechanism of YfkE: Ca2+ binding to the mini-sensor induces allosteric conformational changes in the Ca2+ translocation pathway via the XIP, resulting in a rearrangement of the Ca2+-binding transport site in the midmembrane. Since the Ca2+ mini-sensor and XIP sequences are also identified in other CAX homologs, including the mammalian Na+/Ca2+ exchanger (NCX), this study provides a regulatory mechanism for the Ca2+/cation transporter superfamily (Lu et al. 2020).
  Example: YfkE of Bacillus subtilis (O34840) [Bacteria]
  Substrates: calcium(2+), hydron
  Protein: chaA (O34840) - Ca(2+)/H(+) antiporter ChaA - Bacillus subtilis (strain 168) - 11 TMS - Cell membrane / Multi-pass membrane protein
  Structures: 4KJR, 4KJS
  PMIDs: 8969503, 9384377
  Pfam: PF01699

2.A.19.2.8  The vacuolar Ca2+:H+ exchanger, CAX (Bowman et al., 2011).
  Example: CAX of Neurospora crassa (O59940) [Fungi]
  Substrates: calcium(2+), hydron
  Protein: O59940 - Calcium/proton exchanger - Neurospora crassa - 10 TMS
  Pfam: PF01699

2.A.19.2.9  Vacuolar cation:proton exchanger, Cax4 (transports Cd2+>Zn2+>Ca2+>Mn2+) (Cheng et al., 2002Mei et al., 2009). The rice orthologue, Cax4, may transport Ca2+, Mn2+ and Cu2+, and functions in salt stress (Yamada et al. 2014). The A. thaliana protein contributes to Cd2+ resistance (Liao et al. 2019).
  Example: Cax4 of Arabidopsis thaliana (Q945S5) [Plants]
  Substrates: cadmium(2+), calcium(2+), copper(2+), manganese(2+), zinc(2+), hydron
  Protein: CAX4 (Q945S5) - Vacuolar cation/proton exchanger 4 - Arabidopsis thaliana (Mouse-ear cress) - 10 TMS - Vacuole membrane / Multi-pass membrane protein
  PMIDs: 11950973, 11130714, 16244156, 16845524
  Pfam: PF01699

2.A.19.2.10  Vacuolar cation/proton exchanger 1a (Ca(2+)/H(+) exchanger 1a) (OsCAX1a)PlantsCAX1a of Oryza sativa subsp. japonica
  Substrates: calcium(2+), hydron
  Protein: CAX1a (Q769E5) - Vacuolar cation/proton exchanger 1a - Oryza sativa subsp. japonica (Rice) - 11 TMS - Vacuole membrane / Multi-pass membrane protein
  PMIDs: 14561741, 12447438, 16043430
  Pfam: PF01699

2.A.19.2.11  The Ca2+:H+ antiporter, YfkE; homotrimer with subunit size of 451 aas. The 3-d x-ray strcuture is known to 3.1 Å resolution (Wu et al. 2013). The conformational transition is triggered by the rotation of the kink angles of transmembrane helices 2 and 7 and is mediated by large conformational changes in their adjacent transmembrane helices 1 and 6. The inward facing conformation contrasts with the outward facing conformation demonstrated for NCX_Mj (TC# 2.A.19.5.3). The inward facing conformation has a "hydrophobic seal" that closes the external exit.
  Example: Bacteria Firmicutes YfkE of Bacillus subtilis
  Substrates: calcium(2+), hydron
  PMIDs: 8969503, 9384377

2.A.19.2.12  Ca2+/Mg2+/Mn2+:H+ antiporter, CAX or CHA, of 441 aas with a 90 residue hydrophilic N-terminus followed by 11 TMSs (Wunderlich 2022).
  Example: CAX of Plasmodium falciparum
  Substrates: calcium(2+), magnesium(2+), manganese(2+), hydron
  Protein: CAX (C6KSN3) - Cation/H+ antiporter - Plasmodium falciparum (isolate 3D7) - 11 TMS - Membrane / Multi-pass membrane protein

2.A.19.3.1  The 10 TMS cardiac Ca2+:3 Na+ antiporter, NCX1 (Ren and Philipson 2013). The Ca2+ sensor (residues 371-508) binds cytoplasmic Ca2+ allosterically to activate exchange activity) (Nicoll et al., 2006; Ren et al., 2006) NCX1 forms homodimers (Ren et al., 2008). It is present in mitochondria where it catalyzes Ca2+ efflux. TMS packing has been analyzed by Ren et al. (2010). Cytoplasmic Ca2+ regulates the dimeric NCX by binding to two adjacent Ca2+-binding domains (CBD1 and CBD2) located in the large intracellular loop between transmembrane segments 5 and 6. John et al. (2011) showed that Ca2+decreases the distance between the cytoplasmic loops of NCX pairs, thereby activating transport. Ser110 in TMS2 plays a role in both Na+ and Ca2+ transport (Ottolia and Philipson 2013). nimodipiine-sensitive NCX1, as well as mitochondrial Ca2+ uptake, plays an important role in clearing somatic Ca2+ after depolarization-induced Ca2+ influx in SCN neurons (Wang et al. 2015). Regulation in suprachiasmatic nucleus neurons has been studied (Cheng et al. 2018). Genetic knockout and pharmacologic inhibitors of NCX1 attenuate hypoxia-induced pulmonary arterial hypertension (Nagata et al. 2020). The main Na+ influx pathway in myocardia in neonates is the NCX transporter (Oshiyama et al. 2022). Cytosolic Ca2+ and Na+ allosterically regulate Na+/Ca2+ exchanger (NCX) proteins to vary the NCX-mediated Ca2+ entry/exit rates in diverse mammalian cell types (Giladi et al. 2024).
  Example: Ca2+ regulated Ca2+:Na+ antiporter (NCX1) of Bos taurus [Animals]
  Substrates: calcium(2+), sodium(1+)
  Protein: SLC8A1 (P48765) - Sodium/calcium exchanger 1 - Bos taurus (Bovine) - 12 TMS - Cell membrane / Multi-pass membrane protein
  PMIDs: 1416984, 1929404, 2334719
  Pfam: PF03160, PF01699

2.A.19.3.2  Probable Ca2+:3Na+ antiporter, Calx (contains two repeat motifs Calx-α and Calxβ, between the two transmembrane domains, as is true of many Ca2+:Na+ antiporters (Schwarz and Benzer, 1997). CALX activity is inhibited by Ca2+ interaction within its two intracellular Ca2+ regulatory domains CBD1 and CBD2. The Ca2+ inhibition of CALX is achieved by interdomain conformational changes induced by Ca2+ binding at CBD1 (Wu et al., 2011). The exchanger is an essential Ca2+ extrusion mechanism in excitable cells. It consists of a transmembrane domain and a large intracellular loop that contains the two Ca2+-binding domains, CBD1 and CBD2 (de Souza Degenhardt et al. 2021). The two CBDs are adjacent to each other and form a two-domain Ca2+ sensor called CBD12. Binding of intracellular Ca2+ to CBD12 activates NCX but inhibits the NCX of Drosophila, CALX. CALX and NCX CBD12 constructs display interdomain flexibility in the apo state but assume rigid interdomain arrangements in the Ca2+-bound state. CALX-CBD12 preferentially samples closed conformations, whereas the wide-open interdomain arrangement, characteristic of the Ca2+-bound state, is less frequently sampled. These results are consistent with the view that Ca2+ binding shifts the CBD12 conformational ensemble toward extended conformers, which could be a key step in the NCXs' allosteric regulation mechanism (de Souza Degenhardt et al. 2021).
  Example: Calx of Drosophila melanogaster (O18367) [Animals]
  Substrates: calcium(2+), sodium(1+)
  Protein: O18367 - Na/Ca-exchange protein isoform A aka CalX - Drosophila melanogaster (Fruit fly) - 12 TMS - Membrane / Multi-pass membrane protein
  PMIDs: 8817385
  Pfam: PF03160, PF01699

2.A.19.3.3  Plasma membrane sodium:calcium exchanger, NCX3, NAC3 or SLC8A3, controlling Ca2+ homeostasis. Extrudes 1 Ca2+ for 3 extracellular Na+ ions. Potent inhibitors have been identified (Secondo et al. 2015). One such inhibitor of NCX transporters, ORM-10962, exhibits high efficacy and selectivity. Selective NCX inhibition can exert positive as well as negative inotropic effects, depending on the actual operation mode of the NCX (Kohajda et al. 2016). Bepridil is a commonly used medication for arrhythmia and heart failure. It primarily exerts hemodynamic effects by inhibiting Na+/K+ movement and regulating Na+/Ca2+ exchange (Wei et al. 2022).
  Example: SLC8A3 of Homo sapiens [Animals]
  Substrates: calcium(2+), sodium(1+)
  Protein: SLC8A3 (P57103) - Sodium/calcium exchanger 3 - Homo sapiens (Human) - 11 TMS - Membrane / Multi-pass membrane protein
  OMIM: 607991
  PMIDs: 12406570, 12558991, 16959974, 15777725, 12508121, 15489334
  Pfam: PF03160, PF01699

2.A.19.3.4  Sodium/calcium exchanger 1 (Na+/Ca2+-exchange protein 1), CNC NCX1 of 973 aas and 12 TMSs in a 6 + 6 TMS arrangement. The cardiac isoform, CAX1.1, like the archaeal homologues for which high resolution 3-d structures are available (TC#s 2.A.19.5.3 and 2.A.19.8.2), have two aqueous ion permeation channels with cavities that can face the cytoplasm or the external medium (John et al. 2013). It exchanges one Ca2+ ion against three to four Na+ ions, and thereby contributes to the regulation of cytoplasmic Ca2+ levels and Ca2+-dependent cellular processes (Komuro et al. 1992; , Van Eylen et al. 2001; Kofuji et al. 1992). It also contributes to Ca2+ transport during excitation-contraction coupling in muscle. In a first phase, voltage-gated channels mediate the rapid increase of cytoplasmic Ca2+ levels due to release of Ca2+ stores from the endoplasmic reticulum. SLC8A1 mediates the export of Ca2+ from the cell during the next phase, so that cytoplasmic Ca2+ levels rapidly return to baseline. It is also required for normal embryonic heart development and the onset of heart contractions. Both NCX1 and NCX2 play important roles in the motility of the gastric fundus, ileum and distal colon (Nishiyama et al. 2016). An amphipathic α-helix in the NCX1 large intracellular loop controls NCX1 palmitoylation. Thus, NCX1 palmitoylation is governed by a distal secondary structure element rather than by local primary sequence (Plain et al. 2017). The anti-aging gene NM_026333 contributes to proton-induced aging via the NCX1-pathway (Osanai et al. 2018). Dynamic palmitoylation modulates its structure, affinity for lipid-ordered domains, and inhibition by XIP (Gök et al. 2020). Na+/Ca2+ exchanger, NCX1, and canonical transient receptor potential channel 6 (TRPC6) are recruited by STIM1 to mediate Store-Operated Calcium Entry in primary cortical neurons (Tedeschi et al. 2022). SEA0400 is a potent and selective Na+/Ca2+ exchanger (NCX) inhibitor (Iwamoto et al. 2004). Along the proximal tubule and thick ascending limb of the kidney, Ca2+ and Na+ transport occur in parallel, but those processes were dissociated in the distal convoluted tubule (Hakimi et al. 2023). Xue et al. 2023 presented cryo-EM structures of human cardiac NCX1 in both inactivated and activated states, elucidating key structural elements important for NCX ion exchange and its modulation by cytosolic Ca2+ and Na+. They showed that the interactions between the ion-transporting transmembrane (TM) domain and the cytosolic regulatory domain define the activity of NCX. In the inward-facing state with low cytosolic [Ca2+], a TM-associated four-stranded beta-hub mediates tight packing between the TM and cytosolic domains, resulting in the formation of a stable inactivation assembly that blocks the TM movement required for ion exchange. Ca2+ binding to the cytosolic second Ca2+-binding domain (CBD2) disrupts this inactivation assembly which releases its constraint on the TM domain, yielding an active exchanger. Thus, the NCX1 structures provide an essential framework for the mechanistic understanding of the ion transport and cellular regulation of NCX family proteins (Xue et al. 2023). Structural insight into the allosteric inhibition of human sodium-calcium exchanger NCX1 by XIP and SEA0400 have been published (Dong et al. 2024). The cryo-EM structure of NCX1.3 in the presence of a specific inhibitor, SEA0400 shows that conserved ion-coordinating residues are exposed on the cytoplasmic face of NCX1.3, indicating that the observed structure is stabilized in an inward-facing conformation. The regulatory calcium-binding domains (CBDs) assemble with the ion-translocation transmembrane domain (TMD). The exchanger-inhibitory peptide (XIP) is trapped within a groove between the TMD and CBD2 and is predicted to clash with gating helices TMs(1/6) at the outward-facing state, thus hindering the conformational transition and promoting inactivation of the transporter. A bound SEA0400 molecule stiffens helix TM2ab and affects conformational rearrangements of TM2ab that are associated with the ion-exchange reaction, thus allosterically attenuating Ca2+-uptake activity of NCX1.3 (Dong et al. 2024).
  Example: SLC8A1 of Homo sapiens [Animals]
  Substrates: calcium(2+), sodium(1+)
  Protein: SLC8A1 (P32418) - Sodium/calcium exchanger 1 - Homo sapiens (Human) - 12 TMS - Cell membrane / Multi-pass membrane protein
  PMIDs: 1374913, 11241183, 14702039, 15815621, 10908415, 8048567, 1476165
  Pfam: PF03160, PF01699

2.A.19.3.5  Sodium/calcium exchanger 2 (Na+/Ca2+-exchange protein 2; NCX2; SLC8A2) of 921 aas and 11 TMSs. Functional inhibition of NCX2 initially causes natriuresis, and further inhibition produces hypercalciuria, suggesting that the functional significance of NCX2 lies in Na+ and Ca+ reabsorption in the kidney (Gotoh et al. 2015). However NCX1-3 are present in the brain where they influence stroke theraputic strategies in a NCX subtype-specific fashion (Shenoda 2015). NCX1 and NCX2 play important roles in the motility of the gastric fundus, ileum and distal colon, but only NCX2 plays a role in the development of diarrhea (Nishiyama et al. 2016).
  Example: SLC8A2 of Homo sapiens [Animals]
  Substrates: calcium(2+), sodium(1+)
  Protein: SLC8A2 (Q9UPR5) - Sodium/calcium exchanger 2 - Homo sapiens (Human) - 11 TMS - Membrane / Multi-pass membrane protein
  PMIDs: 10470851, 14702039
  Pfam: PF03160, PF01699

2.A.19.3.6  Full length G-protein coupled receptor 98 (GPR98); Also called Monogenic audiogenic seizure susceptibility protein 1 homologue; Usher syndrome type-2C protein; Very large G-protein coupled receptor 1 (VLGR1). Plays a role in CNS development; exists as multiple processed isoforms.
  Example: Eukaryota Metazoa GPR98 of Homo sapiens
  Substrates: calcium(2+)

2.A.19.4.1  Rod photoreceptor Ca2+ + K+:4 Na+ antiporter, NCKX1. NCKX1 and heterologously expressed NCKX2 operate at a 4Na+:1Ca2++1 K+ stoichiometry; both NCKX1 and NCKX2 are bidirectional transporters normally extruding Ca2+ from the cell (forward exchange), but also able to carry Ca2+ into the cell (reverse exchange) when the transmembrane Na+ gradient is reversed. Sequence changes have been observed for both NCKX1 and NCKX2 in patients with retinal diseases (Schnetkamp 2004).
  Example: Ca2+ + K+:Na+ antiporter (NCKX1) of Bos taurus [Animals]
  Substrates: calcium(2+), sodium(1+), potassium(1+)
  Protein: SLC24A1 (Q28139) - Sodium/potassium/calcium exchanger 1 - Bos taurus (Bovine) - 9 TMS - Membrane / Multi-pass membrane protein
  PMIDs: 1582405, 9478004, 10608890
  Pfam: PF01699

2.A.19.4.2  The major neuronal Ca2+ + K+:4 Na+ antiporter, NCKX2. NCKX1 and NCKX2 operate with 4Na+:1Ca2++1 K+ stoichiometry; both are bidirectional transporters normally extruding Ca2+ from the cell (forward exchange), but also able to carry Ca2+ into the cell (reverse exchange) when the transmembrane Na+ gradient is reversed. Sequence changes have been observed for both NCKX1 and NCKX2 in patients with retinal diseases (Schnetkamp 2004).
  Example: NCKX2 of Rattus norvegicus [Animals]
  Substrates: calcium(2+), sodium(1+), potassium(1+)
  Protein: Slc24a2 (O54701) - Sodium/potassium/calcium exchanger 2 - Rattus norvegicus (Rat) - 11 TMS - Membrane / Multi-pass membrane protein
  PMIDs: 9461611
  Pfam: PF01699

2.A.19.4.3  The sea urchin spermatozoan flagellar K+-dependent Ca2+:Na+ antiporter SuNCKX (Ca2+ + K+:4 Na+ antiporter) AnimalsSuNCKX of Strongylocentrotus purpuratus
  Substrates: calcium(2+), sodium(1+), potassium(1+)
  Protein: NCKX (Q8T8P0) - SuNCKX - Strongylocentrotus purpuratus (Purple sea urchin) - 13 TMS - Cell membrane / Multi-pass membrane protein
  PMIDs: 12011436
  Pfam: PF01699

2.A.19.4.4  K+-dependent Na+/Ca2+ antiporter, NCKX6 (Cai and Lytton, 2004). CCKX6 (NCLX) is an essential component of the mitochondrial Na+/Ca2+ exchanger (Palty et al., 2010; Drago et al., 2011). It usually mediates mitochondrial Ca2+ extrusion (De Marchi et al. 2014). However, the mitochondrial calcium uniporter channel (MCU) and mitochondrial Na+ /Ca2+ exchanger, NCLX, mediate Ca2+ entry into and release from this organelle and couple cytosolic Ca2+ and Na+ fluctuations with cellular energetics (Verkhratsky et al. 2017). Abnormal levels occur in plasma neuron-derived extracellular vesicles of early schizophrenia and other neurodevelopmental diseases (Goetzl et al. 2022). Members of this family have the Glt fold (Ferrada and Superti-Furga 2022). The mitochondrial calcium uniporter (MCU) is involved in an ischemic postconditioning effect against ischemic reperfusion brain injury in mice (Sasaki et al. 2024). Mitochondrial sodium/calcium exchanger (NCLX) regulates basal and starvation-induced autophagy through calcium signaling (Ramos et al. 2024).
  Example: SLC24A6 of Homo sapiens [Animals]
  Substrates: calcium(2+), sodium(1+), potassium(1+)
  Protein: SLC8B1 (Q6J4K2) - Mitochondrial sodium/calcium exchanger protein - Homo sapiens (Human) - 13 TMS - Cell membrane / Multi-pass membrane protein
  OMIM: 609841
  PMIDs: 15060069, 16541075, 15489334, 14702039
  Pfam: PF01699

2.A.19.4.5  The K+-dependent Na+/Ca2+ exchanger, MCKX4 (has 40x higher affinity for K+ than NCKX2 due to a threonine to alanine substitution at position 551 in NCKX2 (Visser et al., 2007)). NCKX4 is highly expressed and regulates Ca2+ transport in ameloblasts during amelogenesis (the formation of tooth enamel). In fact, MCKX4 is critical for enamel maturation (Wang et al. 2014). Residues involved in Na+ binding have been identified (Altimimi et al. 2010). Inhibitors of SLC26A4 that have shown promise in the treatment of different phenotypes of diseases including asthma (Guntupalli et al. 2024).
  Example: SLC24A4 of Homo sapiens [Animals]
  Substrates: calcium(2+), sodium(1+), potassium(1+)
  Protein: SLC24A4 (Q8NFF2) - Sodium/potassium/calcium exchanger 4 - Homo sapiens (Human) - 11 TMS - Membrane / Multi-pass membrane protein
  OMIM: 210750, 609840
  PMIDs: 12379639, 14702039, 15489334, 17974005, 17952075, 12508121
  Pfam: PF01699

2.A.19.4.6  Trans-Golgi network K+-dependent Na+/Ca2+ antiporter SLC24A5 (NCKX5) (regulates melanogenesis; determines skin color variation) (Ginger et al., 2008).
  Example: SLC24A5 of Homo sapiens [Animals]
  Substrates: calcium(2+), sodium(1+), potassium(1+)
  Protein: SLC24A5 (Q71RS6) - Sodium/potassium/calcium exchanger 5 - Homo sapiens (Human) - 11 TMS - Membrane / Multi-pass membrane protein
  OMIM: 113750, 609802
  PMIDs: 15489334, 16357253, 17081065, 17999355
  Pfam: PF01699

2.A.19.4.7  The endomembrane Ca2+:cation exchanger (CCX, CAX9 or CCX3); transports H+, Na+, K+ and Mn2+; expressed primarily in flowers (Morris et al., 2008).
  Example: CAX9 of Arabidopsis thaliana (Q9LJI2) [Plants]
  Substrates: calcium(2+), manganese(2+), sodium(1+), potassium(1+), hydron
  Protein: CCX3 (Q9LJI2) - Cation/calcium exchanger 3 - Arabidopsis thaliana (Mouse-ear cress) - 12 TMS - Vacuole membrane / Multi-pass membrane protein
  PMIDs: 10907853, 18775974
  Pfam: PF01699

2.A.19.4.8  K+ uptake and Na+ transporter, CCX5 (CAX11) (Zhang et al., 2011).
  Example: CCX5 of Arabidopsis thaliana (O04034) [Plants]
  Substrates: sodium(1+), potassium(1+)
  Protein: CCX5 (O04034) - Cation/calcium exchanger 5 - Arabidopsis thaliana (Mouse-ear cress) - 13 TMS
  PMIDs: 11130712
  Pfam: PF01699

2.A.19.4.9  Na+/K+/Ca2+ exchanger-1 isoform 1, NCKX-1
  Example: AnimalsSLC24A1 of Homo sapiens
  Substrates: calcium(2+), sodium(1+), potassium(1+)
  Protein: SLC24A1 (O60721) - Sodium/potassium/calcium exchanger 1 - Homo sapiens (Human) - 9 TMS - Membrane / Multi-pass membrane protein
  PMIDs: 9856482, 9478004, 9734811, 10608890, 20850105
  Pfam: PF01699

2.A.19.4.10  Sodium/potassium/calcium exchanger 3 (Na+/K+/Ca2+-exchange protein 3), NCKX3, or (Solute carrier family 24 member 3), SLC24A3 (Yang et al. 2013). Palmitoylation is an endogenous regulator of NCKX3 activity (Tao et al. 2024).
  Example: SLC24A3 of Homo sapiens [Animals]
  Substrates: calcium(2+), sodium(1+), potassium(1+)
  Protein: SLC24A3 (Q9HC58) - Sodium/potassium/calcium exchanger 3 - Homo sapiens (Human) - 11 TMS - Membrane / Multi-pass membrane protein
  PMIDs: 11294880, 11780052
  Pfam: PF01699

2.A.19.4.11  Sodium/potassium/calcium exchanger 2 (Na(+)/K(+)/Ca(2+)-exchange protein 2) (Retinal cone Na-Ca+K exchanger) (Solute carrier family 24 member 2)AnimalsSLC24A2 of Homo sapiens
  Substrates: calcium(2+), sodium(1+), potassium(1+)
  Protein: SLC24A2 (Q9UI40) - Sodium/potassium/calcium exchanger 2 - Homo sapiens (Human) - 11 TMS - Membrane / Multi-pass membrane protein
  PMIDs: 10662833, 15164053, 15489334, 12600216
  Pfam: PF01699

2.A.19.4.12  Putative Ca2+:cation exchanger of 1524 aas and an apparent duplication with 27 putative TMSs and at leaswt 4 repeat units of 4 - 6 TMSs in the arrangement: 1 - 4, 1 - 220 aas; 5 - 9, 240 - 410 aas; 10 - 15, 460 - 650 aas; 16 - 21, 660 - 940 aas; and 22 - 27, 990 - 1200 aas. It also has a C-terminal PAN-APP domain as in plasminogen.
  Example: Putative Ca2+: cation exchanger of Branchiostoma floridae [Animals]
  Substrates: calcium(2+)
  Protein: C3ZMW2 - Putative uncharacterized protein - Branchiostoma floridae (Florida lancelet) - 28 TMS

2.A.19.4.13  Uncharacterized protein of 623 aas.
  Example: UP of Aureococcus anophagefferens (Harmful bloom alga) [Algae]
  Protein: AURANDRAFT_36185 (F0XY52) - Putative uncharacterized protein - Aureococcus anophagefferens (Harmful bloom alga) - 10 TMS

2.A.19.4.14  Ca2+:Na+ exchanger, NCX-9 of 651 aas and 14 TMSs. Plays a role in developmental cell patterning and Ca2+ exchange in mitochondrial (Sharma et al. 2017).
  Example: NCX-9 of Caenorhabditis elegans
  Substrates: sodium(1+)
  Protein: ncx-9 (O16242) - Mitochondrial sodium/calcium exchanger protein - Caenorhabditis elegans - 14 TMS

2.A.19.4.15  Putative sodium:calcium symporter of 377 aas and 10 TMSs.
  Example: Na+:Ca2+ symporter of Pseudoalteromonas phage J2-1
  Substrates: calcium ion
  Protein: ATN93525.1 - sodium:calcium symporter - Pseudoalteromonas phage J2-1 - 10 TMS

2.A.19.4.16  Uncharacterized protein of 575 aas and 10 TMSs in a 4 + 6 TMS arrangement.
  Example: UP of Entamoeba histolytica
  Protein: Pmar_PMAR010930 (C5LUD3) - Uncharacterized protein - Perkinsus marinus (strain ATCC 50983 / TXsc)

2.A.19.5.1  Putative Ca2+:H+ or Ca2+:Na+ antiporter with two 5 TMS internal repeats (Sääf et al. 2001).
  Example: ChaB (YrbG) of E. coli [Bacteria and Archaea]
  Substrates: calcium(2+)
  Protein: yrbG (P45394) - Inner membrane protein YrbG - Escherichia coli (strain K12) - 10 TMS - Cell inner membrane / Multi-pass membrane protein
  PMIDs: 9278503, 16738553, 15919996
  Pfam: PF01699

2.A.19.5.2  Cation (Ca2+/Na+):proton antiporter, ChaA or CaxA (confers both Na+ and Ca2+ resistance) (Wei et al., 2007)BacteriaChaA of Alkalimonas amylolytica (Q0ZAI3)
  Substrates: calcium(2+), sodium(1+), hydron
  Protein: caxA (Q0ZAI3) - Putative antiporter CaxA - Alkalimonas amylolytica - 10 TMS - Cell membrane / Multi-pass membrane protein
  PMIDs: 17600061
  Pfam: PF01699

2.A.19.5.3  Na+:Ca2+ exchanger, NCX_Mj (3-d structure known at 1.9 Å resolution; PDB# 3V5U (Liao et al., 2012). Contains 10 TMSs with two 5 TMS repeats. Four ion binding sites near the center of the protein are present, one specific for Ca2+ and three probably for Na+. Two passageways allow for Na+ and Ca2+ access from the external side. However see a more recent analysis reported for 2.A.19.8.2 (Nishizawa et al. 2013). Transport of both Na+ and Ca2+ requires protonation of D240, but this side chain does not coordinate either ion, implying that the ion exchange stoichiometry is 3:1 and that translocation of Na+ across the membrane is electrogenic although transport of Ca2+ is not (Marinelli et al. 2014). This system has been reviewed and considered to be a model protein for the entire family (Khananshvili 2021).
  Example: NCX_Mj of Methanococcus (Methanocaldococcus) jannaschii (Q57556) [Archaea]
  Substrates: calcium(2+), sodium(1+)
  Protein: MJ0091 (Q57556) - Uncharacterized membrane protein MJ0091 - Methanocaldococcus jannaschii (strain ATCC 43067 / DSM 2661 / JAL-1 / JCM 10045 / NBRC 100440) (Methanococcus jannaschii) - 10 TMS - Cell membrane / Multi-pass membrane protein
  Structures: 3V5S, 3V5U, 5hwx, 5hxc, 5hxh, 5jdf, 5HWY, 5HXE, 5HXR, 5HXS, 5HYA, 5JDG, 5JDH, 5JDL, 5JDM, 5JDN, 5JDQ
  PMIDs: 8688087
  Pfam: PF01699

2.A.19.5.4  Na+/Ca2+ exchanger. Transport is electrogenic with a likely stoichiometry of 3 or more Na+ for each Ca2+ but K+-independent (Besserer et al. 2012).
  Example: MaX1 of Methanosarcina acetivorans
  Substrates: calcium(2+), sodium(1+)
  Protein: maX1 (Q8TPA6) - Sodium/calcium exchanger MaX1 - Methanosarcina acetivorans (strain ATCC 35395 / DSM 2834 / JCM 12185 / C2A) - 10 TMS - Cell membrane / Multi-pass membrane protein

2.A.19.6.1  Vacuolar electrogenic Mg2+, Zn2+, Fe2+, and possibly Cd2+:H+ antiporter, MHX (found in the vascular cylinder; may control the partitioning of Mg2+ and Zn2+ between plant organs). MHX porters are found only in plants and probably have 9 TMSs. Their properties have been reviewed (Gaash et al. 2013).
  Example: MHX of Arabidopsis thaliana (O22252) [Plants]
  Substrates: cadmium(2+), magnesium(2+), iron(2+), zinc(2+), hydron
  Protein: MHX (O22252) - Magnesium/proton exchanger - Arabidopsis thaliana (Mouse-ear cress) - 10 TMS - Membrane / Multi-pass membrane protein
  PMIDs: 10617197, 10406802
  Pfam: PF01699

2.A.19.7.1  Low affinity vacuolar monovalent cation (Na+ (Km=20 mM) or K+(Km=80 mM)):H+ antiporter, Vnx1. (Ca2+ is not transported; plays roles in ion and pH homeostasis) (Cagnac et al., 2007)
  Example: Vnx1 of Saccharomyces cerevisiae (P42839) [Yeast]
  Substrates: sodium(1+), potassium(1+), hydron
  Protein: VNX1 (P42839) - Low affinity vacuolar monovalent cation/H(+) antiporter - Saccharomyces cerevisiae (strain ATCC 204508 / S288c) (Baker's yeast) - 13 TMS - Vacuole membrane / Multi-pass membrane protein
  PMIDs: 7502583, 9169873, 11875433, 14562106, 12872131, 16847258, 17588950, 17330950, 17563356, 18407956
  Pfam: PF03733, PF01699

2.A.19.7.2  Uncharacterized protein of 739 aas.
  Example: UP of Ornithorhynchus anatinus (Duckbill platypus) [Animals]
  Protein: F6ZCH7 - Uncharacterized protein - Ornithorhynchus anatinus (Duckbill platypus) - 13 TMS

2.A.19.8.1  Calcium:proton exchanger, CAX(CK31). The function was demonstrated by purification and reconstitution in liposomes (Ridilla et al. 2012). The protein forms dimers in the membrane but can be purified as a monomer. The dimer interface seems to involve TMSs 2 and 6 (Ridilla et al. 2012).
  Example: CAX(CD31) of Caulobacter sp. strain K31 [Bacteria]
  Substrates: calcium(2+), hydron
  Protein: B0SUU5 - Sodium/calcium exchanger membrane region - Caulobacter sp. (strain K31) - 14 TMS

2.A.19.8.2  Ca2+:H+ antiporter of 405 aas, CAX_Af. The inward facing 3-d structure has been solved to 2.3 Å resolution (Nishizawa et al. 2013). The authors compare this structure to the outward facing 1.9 Å structure of NCX_Mj (TC# 2.A.19.5.3) and suggest that Ca2+ or H+ binds to the cation-binding site mutually exclusively. The first and sixth TMSs alternately create hydrophilic cavities on the intra- and extracellluar sides of the membrane. The inward and outward-facing transitions are triggered by ion binding (Nishizawa et al. 2013).
  Example: Ca2+:H+ antiporter CAX_Af of Archaeoglobus fulgidus [Archaea]
  Substrates: calcium(2+), hydron
  Protein: AF_RS01240 (O29988) - Putative uncharacterized protein - Archaeoglobus fulgidus (strain ATCC 49558 / VC-16 / DSM 4304 / JCM 9628 / NBRC 100126) - 12 TMS
  Structures: 4KPP

2.A.19.9.1  Mg2+ transporter (Mg2+-specific channel-like exchanger) of 550 aas (Preston and Kung 1994; Haynes et al. 2002). Has 10 putative TMSs in a 5 + 5 TMS arrangement and exhibits properties of a channel (Haynes et al. 2002). The mutant form is called 'eccentric' and exhibits backwards swimming behavior (Preston and Kung 1994).
  Example: Ca2+-dependent Mg2+ transporter of Paramecium tetraurelia [Ciliates (Alveolata)]
  Substrates: magnesium(2+)
  Protein: Q8I0U1 - Probable Mg2+-specific channel-like exchanger - Paramecium tetraurelia - 11 TMS

2.A.19.9.2  Ciliates (Alveolata)
  Example: Tetrahymena thermophila
  Substrates: magnesium(2+)
  Protein: TTHERM_00145400 (I7M0U0) - Probable Mg2+-specific channel-like exchanger, putative - Tetrahymena thermophila (strain SB210) - 10 TMS

2.A.19.10.1  Putative CaCA family member of 368 aas and 10 TMSs
  Example: UP of Dictyostelium discoideum [Amoebozoa (Slime molds)]
  Substrates: calcium(2+), cation
  Protein: DDB_G0286639 (Q54LH1) - Uncharacterized protein - Dictyostelium discoideum (Slime mold) - 10 TMS

2.A.19.10.2  Uncharacterized protein of 518 aas and 10 TMSs
  Example: UP of Trichoplax adhaerens (Trichoplax reptans) [Animals]
  Protein: TRIADDRAFT_57950 (B3S273) - Putative uncharacterized protein - Trichoplax adhaerens - 10 TMS